Reaction: (S)-cis-N-methyltetrahydropalmatine (MNXM1378843) + a reduced flavin (MNXM728238) + O2 (MNXM735438) = muramine (MNXM1378846) + an oxidized flavin (MNXM729100) + H2O (WATER)
Not balanced or not checked.
Compounds:
- (S)-cis-N-methyltetrahydropalmatine (MNXM1378843; chebi:194514), C22H28NO4, charge 1, SMILES COC1=CC2=C(C=C1OC)[C@@H]1CC3=CC=C(OC)C(OC)=C3C[N@+]1(C)CC2
- a reduced flavin (MNXM728238; chebi:62787), C12H11N4O2*, charge 0, SMILES [*]N1C2=CC(C)=C(C)C=C2NC2=C1NC(=O)NC2=O
- O2 (MNXM735438; chebi:15379), O2, charge 0, SMILES O=O
- muramine (MNXM1378846; chebi:194523), C22H27NO5, charge 0, SMILES COC1=CC2=C(C=C1OC)C(=O)CC1=CC=C(OC)C(OC)=C1CN(C)CC2
- an oxidized flavin (MNXM729100; chebi:60531), C12H8N4O2*, charge -1, SMILES [*]N1C2=CC(C)=C(C)C=C2N=C2C(=O)[N-]C(=O)N=C21
- H2O (WATER; mnx:WATER), H2O, charge 0, SMILES [H]O[H]

The same reaction in each source database:
- MetaCyc: (S)-cis-N-methyltetrahydropalmatine + dioxygen + a reduced [NADPH-hemoprotein reductase] => muramine + H2O + an oxidized [NADPH-hemoprotein reductase] + H+

Names: methyltetrahydroprotoberberine 14-monooxygenase
EC numbers: 1.14.14.97 (methyltetrahydroprotoberberine 14-monooxygenase)
Source identifiers: MetaCyc RXN-23971
MetaNetX MNXR200436
